Dynorphin B (10-13) (Homo sapiens): relations recorded in Recon X
These relations were computed from reaction records, so a cited paper may support only one of the underlying steps.

Dynorphin B (10-13) is produced from Dynorphin B [PMID 8373360, 11284698].
Dynorphin B (10-13) is used to produce Dynorphin B [PMID 8373360, 11284698].